An enzyme

## Reaction
* O-acetyl-L-serine + isoxazolin-5-one = 3-(5-oxoisoxazolin-4-yl)-L-alanine + acetate

## Reactions in KEGG
* O-Acetyl-L-serine + Isoxazolin-5-one <=> 3-(5-Oxoisoxazolin-4-yl)-L-alanine + Acetate (R10840)

## Substrates
* O-acetyl-L-serine; isoxazolin-5-one

## Products
* 3-(5-oxoisoxazolin-4-yl)-L-alanine; acetate

The enzyme described above: beta-(isoxazolin-5-on-4-yl)-L-alanine synthase
EC 2.5.1.119
Class: Transferases > Transferring alkyl or aryl groups, other than methyl groups > Transferring alkyl or aryl groups, other than methyl groups (only sub-subclass identified to date)
Systematic name: O-acetyl-L-serine:isoxazolin-5-one 4-(2-amino-2-carboxyethyl)transferase

## Comment
* 3-(5-Oxoisoxazolin-4-yl)-L-alanine is an antifungal antibiotic produced by the bacterium Streptomyces platensis. The enzymes from the plants Lathyrus odoratus (sweet pea), L. sativus (grass pea) and Citrullus vulgaris (watermelon) that catalyse EC 2.5.1.118 (beta-(isoxazolin-5-on-2-yl)-L-alanine synthase) also catalyse this reaction in vitro, but not in vivo. Closely related and possibly identical to EC 2.5.1.47, cysteine synthase, and EC 2.5.1.51, beta-pyrazolylalanine synthase.

## History
* EC 2.5.1.119 created 2014

## References
* Ikegami F et al. Enzymatic synthesis of two isoxazolylalanine isomers by cysteine synthases in Lathyrus species. Biol Pharm Bull 19:1214-5 (1996) PMID:8889043
